Identification of small molecules targeting the Hippo-TAZ/YAP pathway
The essential role of TAZ in normal tissue homeostasis. Mi Gyeong Jeong, et al. Arch Pharm Res. 2021;44(3):253-262. PMC8009801, F3

Identification of small molecules targeting the Hippo-TAZ/YAP pathway. a The Hippo pathway can be regulated at several target points (T1 through T5). The Hippo signaling molecules, MST1/2 (T1) and LATS1/2 (T2), are directly and indirectly affected by compounds such as XMU-MP-1, 9E1, and C19, which affect the activation of TAZ and YAP. YAP and TAZ undergo proteasomal degradation (T3), which is promoted by pazopanib. Nuclear localization of TAZ and YAP (T4) is negatively regulated by statins, dasatinib, pazopanib, and dobutamine, but positively regulated by TM-25659, TM-53/54, and ethacridine. Then YAP/TAZ-TEAD association (T5) is repressed by verteporfin. Pharmacological regulation of the Hippo-TAZ/YAP pathway affects cell proliferation, differentiation, survival, and migration. b Small molecules such as TM-25659 and TM-53/54 promote nuclear localization of TAZ and specifically modulate the association of TAZ with RUNX2, PPARγ, or MyoD and subsequent cell specific gene transcription for bone, adipose, and muscle, respectively

Candidate Homo sapiens genes, from OCR of the figure and alias matching: MST1, BTC, RUNX2, LATS1, AREG, MYC
